oligogalacturonide lyase
Rhea reaction RHEA:20269

Enzyme classification: EC 4.2.2.6, oligogalacturonide lyase
Equation: 4-(4-deoxy-alpha-D-galact-4-enuronosyl)-D-galacturonate = 2 5-dehydro-4-deoxy-D-glucuronate
Left side:
- 4-(4-deoxy-alpha-D-galact-4-enuronosyl)-D-galacturonate [4-(4-deoxy-α-D-gluc-4-enosyluronic acid)-D-galacturonate(2−)]: CHEBI:60189; formula C12H14O12, charge -2; SMILES O=C([O-])C1=C[C@H](O)[C@@H](O)[C@@H](O[C@@H]2[C@H](O)[C@@H](O)C(O)O[C@@H]2C(=O)[O-])O1
Right side:
- 2 x 5-dehydro-4-deoxy-D-glucuronate: CHEBI:17117; formula C6H7O6, charge -1; SMILES O=C[C@H](O)[C@@H](O)CC(=O)C(=O)[O-]
Reaction SMILES (left to right): O=C([O-])C1=C[C@H](O)[C@@H](O)[C@@H](O[C@@H]2[C@H](O)[C@@H](O)C(O)O[C@@H]2C(=O)[O-])O1>>[H]C(=O)[C@H](O)[C@@H](O)CC(=O)C(=O)[O-].[H]C(=O)[C@H](O)[C@@H](O)CC(=O)C(=O)[O-]
Status: approved, chemically balanced.
Gene Ontology function: GO:0047487 oligogalacturonide lyase activity
Cross-references: MetaCyc OLIGOGALACTURONIDE-LYASE-RXN; KEGG R04382

Enzymes curated in Swiss-Prot (2 proteins, 2 organisms):
- Dickeya dadantii (strain 3937) (Erwinia chrysanthemi (strain 3937)): ogl, Oligogalacturonate lyase (P21258)
- Pectobacterium atrosepticum (strain SCRI 1043 / ATCC BAA-672) (Erwinia carotovora subsp. atroseptica): ogl, Oligogalacturonide lyase (Q59418)

Literature: PMID:10601263, PMID:20851883
